tgf beta signaling pathway

Organism: Homo sapiens
Source: BioCarta (as imported by the Pathway Interaction Database) tgfbpathway

Steps (the source gives no order; links and order are inferred where one step's product is used by another):

1. Complex assembly
Inputs: TGF-beta [extracellular region] + TGF-beta-RI (TGFBR1) [plasma membrane]
Outputs: TGF-beta/TGF-beta R1
Where:
  TGF-beta = any of TGF-beta2 (TGFB2), TGF-beta1 (TGFB1), TGF-beta3 (TGFB3)
  TGF-beta/TGF-beta R1 = complex of TGF-beta-RI (TGFBR1), TGF-beta
Leads to: step 2

2. Complex assembly
Inputs: T-beta-R-II (TGFBR2) [plasma membrane] + TGF-beta/TGF-beta R1
Outputs: TGF-beta/TGF-beta-R1/TGF-beta-R2
Where:
  TGF-beta/TGF-beta-R1/TGF-beta-R2 = complex of TGF-beta-RI (TGFBR1), T-beta-R-II (TGFBR2), TGF-beta
Leads to: step 3

3. Complex assembly
Inputs: 2 TGF-beta/TGF-beta-R1/TGF-beta-R2
Outputs: TGF-beta/TGF-beta/TGF-beta-R1/TGF-beta-R1/TGF-beta-R2/TGF-beta-R2
Where:
  TGF-beta/TGF-beta/TGF-beta-R1/TGF-beta-R1/TGF-beta-R2/TGF-beta-R2 = complex of 2 TGF-beta-RI (TGFBR1), 2 T-beta-R-II (TGFBR2), 2 TGF-beta
Leads to: step 20, step 4, step 13

4.
Inputs: SMAD3
Outputs: SMAD3 {active}
Compartment: cytoplasm
Catalyst: TGF-beta/TGF-beta/TGF-beta-R1/TGF-beta-R1/TGF-beta-R2/TGF-beta-R2
Inhibited by: MADH7 (SMAD7)
Leads to: step 9, step 5

5. Complex assembly
Inputs: E-cadherin (CDH1) + activated blood coagulation factor xiv (PROC) + SMAD3 {active} [cytoplasm]
Outputs: CDH1/APC/SMAD3 [cytoplasm]
Where:
  CDH1/APC/SMAD3 = complex of activated blood coagulation factor xiv (PROC), E-cadherin (CDH1), SMAD3 {active}
Leads to: step 6

6. Transport
Inputs: CDH1/APC/SMAD3 [cytoplasm]
Outputs: CDH1/APC/SMAD3 [nucleus]
Leads to: step 7

7. Complex assembly
Inputs: SMAD4/SNON
Outputs: SMAD3 {active} + SMAD4 + activated blood coagulation factor xiv (PROC) + E-cadherin (CDH1)
Compartment: nucleus
Catalyst: CDH1/APC/SMAD3
Where:
  SMAD4/SNON = complex of SMAD4, SnoN (SKIL)
Leads to: step 10, step 17, step 8

8. Complex assembly
Inputs: SnoN (SKIL) + SMAD4
Outputs: SMAD4/SNON
Compartment: nucleus
Leads to: step 7

9. Transport
Inputs: SMAD3 {active} [cytoplasm]
Outputs: SMAD3 {active} [nucleus]
Leads to: step 10

10. Complex assembly
Inputs: SMAD3 {active} + SMAD4
Outputs: SMAD3/SMAD4
Compartment: nucleus
Where:
  SMAD3/SMAD4 = complex of SMAD4, SMAD3 {active}
Leads to: step 11

11. Complex assembly
Inputs: SMAD3/SMAD4 + p300/CBP {form 1}
Outputs: SMAD3/SMAD4/p300/CBP
Compartment: nucleus
Where:
  p300/CBP {form 1} = complex of histone acetyltransferase (CREBBP), p300 (EP300)
  SMAD3/SMAD4/p300/CBP = complex of p300 (EP300), SMAD4, SMAD3 {active}, histone acetyltransferase (CREBBP)
Leads to: step 12

12. Gene expression
Activators (+): SMAD3/SMAD4/p300/CBP [nucleus]

13. Complex assembly
Inputs: SMAD2/SARA
Outputs: SMAD2 {active} [cytoplasm]
Catalyst: TGF-beta/TGF-beta/TGF-beta-R1/TGF-beta-R1/TGF-beta-R2/TGF-beta-R2
Inhibited by: MADH7 (SMAD7)
Where:
  SMAD2/SARA = complex of SMAD2, SARA (SAR1A)
Leads to: step 14, step 16

14. Complex assembly
Inputs: 2 SMAD2 {active} [cytoplasm] + SMAD4
Outputs: SMAD2/SMAD2/SMAD4 [cytoplasm]
Where:
  SMAD2/SMAD2/SMAD4 = complex of SMAD4, 2 SMAD2 {active}
Leads to: step 15

15. Transport
Inputs: SMAD2/SMAD2/SMAD4 [cytoplasm]
Outputs: SMAD2/SMAD2/SMAD4 [nucleus]
Leads to: step 18

16. Transport
Inputs: SMAD2 {active} [cytoplasm]
Outputs: SMAD2 {active} [nucleus]
Leads to: step 17

17. Complex assembly
Inputs: SMAD4 + 2 SMAD2 {active}
Outputs: SMAD2/SMAD2/SMAD4
Compartment: nucleus
Leads to: step 18

18. Complex assembly
Inputs: SMAD2/SMAD2/SMAD4 + p300/CBP {form 1}
Outputs: SMAD2/SMAD2/SMAD4/p300/CBP
Compartment: nucleus
Where:
  SMAD2/SMAD2/SMAD4/p300/CBP = complex of SMAD4, p300 (EP300), 2 SMAD2 {active}, histone acetyltransferase (CREBBP)
Leads to: step 19

19. Gene expression
Product: SnoN (SKIL)
Activators (+): SMAD2/SMAD2/SMAD4/p300/CBP [nucleus]

20. Complex assembly
Inputs: TAB1 + NR2C2
Outputs: TAB1/TAK1
Catalyst: TGF-beta/TGF-beta/TGF-beta-R1/TGF-beta-R1/TGF-beta-R2/TGF-beta-R2
Where:
  TAB1/TAK1 = complex of TAK1 (MAP3K7), TAB1
Leads to: step 21

21.
Inputs: MEK1 (MAP2K1)
Outputs: MEK1 (MAP2K1) {active}
Catalyst: TAB1/TAK1
Leads to: step 22

22.
Inputs: ERK1 (MAPK3)
Outputs: ERK1 (MAPK3) {active}
Catalyst: MEK1 (MAP2K1) {active}

Participating genes (20): CDH1, CREBBP, EP300, MAP2K1, MAP3K7, MAPK3, NR2C2, PROC, SAR1A, SKIL, SMAD2, SMAD3, SMAD4, SMAD7, TAB1, TGFB1, TGFB2, TGFB3, TGFBR1, TGFBR2